A pathway in Caenorhabditis elegans.

Interactions:
- H2S => polysulfide
- polysulfide => thiosulfate
- H2S stimulates Electron Transport Inhibition
- Electron Transport Inhibition stimulates HIF-1
- HIF-1 stimulates SQRD-1
- HIF-1 stimulates CYSL-2
- Pseudomonas aeruginosa is linked to hydrogen cyanide
- hydrogen cyanide stimulates Electron Transport Inhibition
- hydrogen cyanide => beta-cyanoalanine
- O-Acetylserine => cysteine

Also drawn, without a connecting line: sulfate; ETHE-1; CYSL-1; cysteine; H2S; acetate

Genes and proteins (5): ethe-1, cysl-2, hif-1, sqrd-1, cysl-1

Metabolites: H2S, thiosulfate, polysulfide, sulfate, hydrogen cyanide, cysteine, beta-cyanoalanine, O-Acetylserine, acetate

Pathway name: Sulfide oxidation pathway
Organism: Caenorhabditis elegans. WikiPathways WP2235.
Classified as: xenobiotics biodegradation pathway

"Proposed mechanism. Both H2S and HCN can inhibit electron transport. Electron transport inhibition causes induction of HIF-1 activity resulting in high expression of SQRD-1 and CYSL-2. SQRD-1 catalyzes the first step in the H2S-oxidation pathway, ultimately resulting in production of sulfate and thiosulfate. CYSL-2 catalyzes the first step in the HCN assimilation pathway, producing H2S. The resultant H2S is detoxified by CYSL-1."

Diagram labels: Sulfide Oxidation; Cyanide Assimilation
References:
- Budde MW et al. (2011) The response of Caenorhabditis elegans to hydrogen sulfide and hydrogen cyanide. Genetics. PMID 21840852